MNXR114840: L-leucyl-tRNA(Leu):[protein] N-terminal L-glutamate leucyltransferase

Reaction: L-Leucyl-L-glutamyl-protein + a tRNALeu = L-Glutamyl-protein + L-Leucyl-tRNA
Not balanced or not checked.
Compounds:
- L-Leucyl-L-glutamyl-protein (MNXM168144; keggC:C21455), C15H24N4O7*2, charge 0, SMILES [*][C@H](NC(=O)[C@H]([*])NC(=O)[C@H](CCC(=O)O)NC(=O)[C@@H](N)CC(C)C)C(=O)O
- a tRNALeu (MNXM90880; metacycM:LEU-tRNAs), C28H34N11O21P3*, charge -3, SMILES [*]OP(=O)([O-])OC[C@H]1O[C@@H](N2C=CC(N)=NC2=O)[C@H](O)[C@@H]1OP(=O)([O-])OC[C@H]1O[C@@H](N2C=CC(N)=NC2=O)[C@H](O)[C@@H]1OP(=O)([O-])OC[C@H]1O[C@@H](N2C=NC3=C(N)N=CN=C32)[C@H](O)[C@@H]1O
- L-Glutamyl-protein (MNXM729808; keggC:C21456), C9H13N3O6*2, charge 0, SMILES [*][C@H](NC(=O)[C@H]([*])NC(=O)[C@@H](N)CCC(=O)O)C(=O)O
- L-Leucyl-tRNA (MNXM739504; keggC:C02047), C26H40N6O17P2*2, charge 0, SMILES [*][C@@H]1O[C@H](CO)[C@@H](OP(=O)(O)OC[C@H]2O[C@@H]([*])[C@H](O)[C@@H]2OP(=O)(O)OC[C@H]2O[C@@H](N3C=NC4=C3N=CN=C4N)[C@H](OC(=O)[C@@H](N)CC(C)C)[C@@H]2O)[C@H]1O
EC numbers: 2.3.2.29 (aspartate/glutamate leucyltransferase)

The same reaction in each source database:
- KEGG R11547 (L-leucyl-tRNA(Leu):[protein] N-terminal L-glutamate leucyltransferase): L-Leucyl-tRNA + L-Glutamyl-protein <=> tRNA(Leu) + L-Leucyl-L-glutamyl-protein
